A lipid-related gene of Caenorhabditis elegans (LIPID MAPS Proteome Database).

GO function: hydrolase activity (IEA)
GO process: lipid metabolic process (IEA)
Domains: Alpha/Beta hydrolase fold; Fungal lipase-like domain

This is T21H3.1, Protein T21H3.1 (Caenorhabditis elegans).